Simplified plant carotenoid biosynthetic pathway to zeaxanthin and lutein
Changing Form and Function through Carotenoids and Synthetic Biology. Eleanore T. Wurtzel. Plant Physiol. 2019 Mar;179(3):830-843. PMC6393808, F1

Simplified plant carotenoid biosynthetic pathway to zeaxanthin and lutein. The major question of metabolon organization and assembly is highlighted by the inset showing varying localization of maize (Zea mays) phytoene synthase (PSY) allelic variants and isozymes fused to GFP and introduced into chloroplasts marked by red chlorophyll autofluorescence (adapted from ). Formation of lutein actually requires the synergistic interactions of CYP97A and CYP97C (). Steps catalyzed by the bacterial enzyme, CrtI, are also indicated and correspond to the four steps catalyzed by the plant enzymes PDS, Z-ISO, ZDS, and CRTISO. These reactions also require an electron transfer chain and plastoquinones to channel electrons/protons produced during desaturation steps. Redox states of the Z-ISO heme iron depict posttranslational regulation of the pathway. Redox changes cause conformational changes in Z-ISO leading to a switch of the heme ligands and activation/deactivation of Z-ISO. When the heme iron is oxidized, the pathway is interrupted whereas when the heme iron is reduced, Z-ISO is active and the pathway progresses. “Z-ISO oxidized,” refers to the Z-ISO heme iron in the oxidized Fe+3 state; “Z-ISO reduced,” refers to the Z-ISO heme iron in the reduced Fe+2 state. CrtI, bacterial phytoene desaturase. Plant enzymes: PSY, phytoene synthase; PDS, phytoene desaturase; Z-ISO, 15-cis-ζ-carotene isomerase; ZDS, ζ-carotene desaturase; CRTISO, carotenoid isomerase; LCYE, lycopene ε-cyclase; LCYB, lycopene β-cyclase; CYP97A, cytochrome P450 97A (P450 type β-ring hydroxylase); CYP97C, cytochrome P450 97C (P450 type ε-ring hydroxylase); HYDB, β-ring hydroxylase (nonheme diiron type). For more details related to this figure, see and Beltran et al. (2015).
